Kv channel-interacting protein 1 (gene KCNIP1, UniProt Q9NZI2, HMDBP07750, locus 5q35.1); also called A-type potassium channel modulatory protein 1, KChIP1, Potassium channel-interacting protein 1, Vesicle APC-binding protein

Organism: Homo sapiens
Location: Cell membrane; Peripheral membrane protein
General function: Involved in calcium ion binding
Specific function: Regulatory subunit of Kv4/D (Shal)-type voltage-gated rapidly inactivating A-type potassium channels. Probably modulates channels density, inactivation kinetics and rate of recovery from inactivation in a calcium-dependent and isoform-specific manner. In vitro, modulates KCND1/Kv4.1 and KCND2/Kv4.2 currents. Seems to be involved in KCND2 trafficking to the cell surface
Domains: efhand (PF00036)

Associated metabolites:
Calcium; Potassium

Gene Ontology:
Function: cation binding; calcium ion binding; binding; metal ion binding; ion binding

References:
PMID 15489334, PMID 10676964, PMID 12829703, PMID 14572458, PMID 11423117, PMID 15184042, PMID 15358149, PMID 14980207, PMID 17057713, PMID 17187064